Formaldehyde
Rattus norvegicus, Comparative Toxicogenomics Database, MeSH D005557

Formaldehyde results in increased expression of mRNA:
- Adora2a, B2m, Ccl3, Cdkn1a, Cfl1, Cryz, Cyp1b1, Dcc, Faslg, Fosl1, Fshb, Gabra2, Gh1, Grin2b, Grm6, Htr5a, Il1rl1, Mecp2, Mmp10, Neo1, Nos2, Nppb, S100a10, Sstr3, Wt1 (PMID 12679049)
- Areg, Atrx, Egr2, Hmox1, Hspb1, Map3k8, Plaur, Polr2a, Pthlh, Pvr, Srxn1, Tnfrsf12a (PMID 18499655)
- Cd160, Cd34, Clec7a, Dmc1, Fcgr2b, Gzmk, Klrg1, Lsp1, Mir31, Mustn1, Osmr (PMID 24304932)
- Cat, Gpx3, Nos3, Ptgs1, Sod1, Sod2 (PMID 21983654)
- Il13, Il17a, Il4, Il5, Tslp (PMID 28005965)
- Krt12, Maff, Serpinb2, Slc7a11, Slurp1 (PMID 20884683)
- Fos, Hras, Rap1a, Rap1b (PMID 9149109)
- Adcy3, Adcy9, Mycbp2 (PMID 14756816)
- Mdm2, Pdgfra, S100a6 (PMID 18045764)
- Ifng, Ptgs2 (PMID 27020608)
- Kcnj12, Timm8a1 (PMID 17285311)
- Casp3 (PMID 39142364)
- Casp8 (PMID 20448356)
- Fas (PMID 16909603)
- Map1lc3b (PMID 24142868)
- Mapk14 (PMID 37263556)
- Penk (PMID 7978486)

Formaldehyde results in decreased expression of mRNA:
- Aqp3, Casp1, Cblif, Cdkn2b, Chrna6, Cyp2c23, Cyp4a8, Dpp4, Fabp9, Gpx3, Mag, Pcsk2, Rab26, Rab3d, Rps19, Scg5, Slc18a2, Slc2a2, Sod1, Stxbp1 (PMID 12679049)
- Ca2, Cyp2d2, Hmbs, Laptm5, Parp1, Pla2g5, Timp3, Ttr (PMID 17285311)
- Clca1, Clec11a, Mir10b, Sfrp4, Ubr4 (PMID 24304932)
- Il10, Nos3, Sod2 (PMID 24844129)
- Adcy5 (PMID 14756816)
- Pecam1 (PMID 19071189)
- Pla2g4a (PMID 18499655)
- Ptgs1 (PMID 23871789)

Formaldehyde results in increased expression of protein:
- Kcnj11, Kcnj8, Kcnma1 (PMID 30974163)
- Ldha, Pdk1, Pkm (PMID 33259821)
- Atf3, Bax (PMID 37263556)
- Gstp1, Mdm2 (PMID 18045764)
- Ifng, Il4 (PMID 19827972)
- Il1b, Il6 (PMID 20658762)
- Nos1, Nos2 (PMID 23359814)
- Fas (PMID 20448356)
- Fos (PMID 17551412)
- Il2 (PMID 16937016)
- Prkg1 (PMID 12620371)
- Tac1 (PMID 18197882)
- Tp53 (PMID 39142364)

Formaldehyde results in decreased expression of protein:
- Cacna1c, Cacna1d (PMID 30974163)
- Bcl2 (PMID 37263556)
- Cbs (PMID 23359814)
- Icam1 (PMID 20658762)

Formaldehyde results in increased activity of protein:
- Casp3, Casp8 (PMID 20448356)
- Trpa1, Trpv1 (PMID 19847360)
- Cat (PMID 17283889)

Formaldehyde binds to protein:
- Alb (PMID 17558803)

Formaldehyde results in decreased activity of protein:
- Cat (PMID 15820619)

Formaldehyde results in increased expression of mRNA alternative form:
- Fat1 (PMID 37263556)

Interactions in context:
- ADH1 protein results in decreased susceptibility to Formaldehyde (PMID 21276436)
- ALDH2 protein results in decreased susceptibility to Formaldehyde (PMID 21276436)
- Fish Oils inhibits the reaction [Formaldehyde results in increased expression of CASP3 mRNA] (PMID 39142364)
- acetovanillone inhibits the reaction [Formaldehyde results in increased expression of CAT mRNA] (PMID 21983654)
- Fish Oils inhibits the reaction [Formaldehyde results in decreased activity of CAT protein] (PMID 39142364)
- Indomethacin inhibits the reaction [Formaldehyde results in increased expression of CAT mRNA] (PMID 21983654)
- Nitric Oxide deficiency inhibits the reaction [Formaldehyde results in increased expression of CAT mRNA] (PMID 21983654)
- Vitamin E inhibits the reaction [Formaldehyde results in decreased activity of CAT protein] (PMID 15820619, 16937016)
- CBS protein affects the reaction [Formaldehyde results in increased abundance of Hydrogen Sulfide] (PMID 23359814)
- CBS protein affects the reaction [Formaldehyde results in increased abundance of Reactive Oxygen Species] (PMID 23359814)
- [Formaldehyde results in decreased expression of CBS protein] which results in decreased abundance of Hydrogen Sulfide (PMID 23359814)
- FAT1 mRNA alternative form promotes the reaction [Formaldehyde results in increased expression of MAPK14 protein] (PMID 37263556)
- Ketamine inhibits the reaction [Formaldehyde results in increased expression of FOS protein] (PMID 17551412)
- Morphine affects the reaction [Formaldehyde results in increased expression of FOS protein] (PMID 20727678)
- acetovanillone inhibits the reaction [Formaldehyde results in increased expression of GPX3 mRNA] (PMID 21983654)
- Indomethacin inhibits the reaction [Formaldehyde results in increased expression of GPX3 mRNA] (PMID 21983654)
- Nitric Oxide deficiency inhibits the reaction [Formaldehyde results in increased expression of GPX3 mRNA] (PMID 21983654)
- Ascorbic Acid inhibits the reaction [Formaldehyde results in increased expression of IFNG mRNA] (PMID 27020608)
- [Formaldehyde co-treated with Lipopolysaccharides] results in increased expression of IFNG mRNA (PMID 25845602)
- Formaldehyde promotes the reaction [Lipopolysaccharides results in increased expression of IFNG protein] (PMID 25845602)
- Ascorbic Acid inhibits the reaction [Formaldehyde promotes the reaction [Lipopolysaccharides results in increased expression of IL10 mRNA]] (PMID 27020608)
- Formaldehyde promotes the reaction [Lipopolysaccharides results in increased expression of IL10 mRNA] (PMID 25845602, 27020608)
- Formaldehyde promotes the reaction [Lipopolysaccharides results in increased expression of IL10 protein] (PMID 25845602)
- acetovanillone inhibits the reaction [Formaldehyde results in increased expression of IL1B protein] (PMID 21983654)
- [Capsaicin results in increased susceptibility to Formaldehyde] which results in increased expression of IL1B mRNA (PMID 28005965)
- Indomethacin inhibits the reaction [Formaldehyde results in increased expression of IL1B protein] (PMID 21983654)
- Vitamin E inhibits the reaction [Formaldehyde results in increased expression of IL2 protein] (PMID 16937016)
- acetovanillone inhibits the reaction [Formaldehyde results in increased expression of IL6 protein] (PMID 21983654)
- Ascorbic Acid inhibits the reaction [Formaldehyde inhibits the reaction [Lipopolysaccharides results in increased expression of IL6 mRNA]] (PMID 27020608)
- Formaldehyde inhibits the reaction [Lipopolysaccharides results in increased expression of IL6 mRNA] (PMID 25845602, 27020608)
- Formaldehyde inhibits the reaction [Lipopolysaccharides results in increased expression of IL6 protein] (PMID 25845602)
- Nitric Oxide deficiency inhibits the reaction [Formaldehyde results in increased expression of IL6 protein] (PMID 21983654)
- LTB4R protein results in increased susceptibility to Formaldehyde (PMID 19835937)
- MK-886 inhibits the reaction [LTB4R protein results in increased susceptibility to Formaldehyde] (PMID 19835937)
- Formaldehyde results in increased expression of and results in increased phosphorylation of MAPK14 protein (PMID 37263556)
- Ascorbic Acid inhibits the reaction [Formaldehyde inhibits the reaction [Lipopolysaccharides results in increased expression of MPO protein]] (PMID 27020608)
- Formaldehyde inhibits the reaction [Lipopolysaccharides results in increased activity of MPO protein] (PMID 25845602)
- Formaldehyde inhibits the reaction [Lipopolysaccharides results in increased expression of MPO protein] (PMID 27020608)
- [Formaldehyde results in increased expression of NOS1 protein] which results in increased abundance of Nitric Oxide (PMID 23359814)
- acetovanillone inhibits the reaction [Formaldehyde results in increased expression of NOS2 mRNA] (PMID 21983654)
- [Ascorbic Acid co-treated with Formaldehyde] results in decreased expression of NOS2 mRNA (PMID 27020608)
- [Formaldehyde co-treated with Ovalbumin] results in increased expression of NOS2 mRNA (PMID 23871789)
- [Formaldehyde results in increased expression of NOS2 protein] which results in increased abundance of Nitric Oxide (PMID 23359814)
- Indomethacin inhibits the reaction [Formaldehyde results in increased expression of NOS2 mRNA] (PMID 21983654)
- Nitric Oxide deficiency inhibits the reaction [Formaldehyde results in increased expression of NOS2 mRNA] (PMID 21983654)
- acetovanillone inhibits the reaction [Formaldehyde results in increased expression of NOS3 mRNA] (PMID 21983654)
- Ascorbic Acid inhibits the reaction [Formaldehyde results in decreased expression of NOS3 mRNA] (PMID 27020608)
- Indomethacin inhibits the reaction [Formaldehyde results in increased expression of NOS3 mRNA] (PMID 21983654)
- Nitric Oxide deficiency inhibits the reaction [Formaldehyde results in increased expression of NOS3 mRNA] (PMID 21983654)
- Morphine inhibits the reaction [Formaldehyde results in increased expression of PENK mRNA] (PMID 7978486)
- 8-bromoguanosino-3',5'-cyclic monophosphorothioate inhibits the reaction [Formaldehyde results in increased expression of PRKG1 protein] (PMID 12620371)
- Morphine inhibits the reaction [Formaldehyde results in increased expression of PRKG1 protein] (PMID 12620371)
- acetovanillone inhibits the reaction [Formaldehyde results in increased expression of PTGS1 mRNA] (PMID 21983654)
- Ascorbic Acid inhibits the reaction [Formaldehyde results in increased expression of PTGS1 mRNA] (PMID 27020608)
- Formaldehyde inhibits the reaction [Ovalbumin results in increased expression of PTGS1 mRNA] (PMID 23871789)
- Indomethacin inhibits the reaction [Formaldehyde results in increased expression of PTGS1 mRNA] (PMID 21983654)
- Nitric Oxide deficiency inhibits the reaction [Formaldehyde results in increased expression of PTGS1 mRNA] (PMID 21983654)
- Ascorbic Acid inhibits the reaction [Formaldehyde results in increased expression of PTGS2 mRNA] (PMID 27020608)
- Formaldehyde inhibits the reaction [Ovalbumin results in increased expression of PTGS2 mRNA] (PMID 23871789)
- Formaldehyde inhibits the reaction [Lipopolysaccharides results in increased expression of RELA protein] (PMID 25845602)
- acetovanillone inhibits the reaction [Formaldehyde results in increased expression of SOD1 mRNA] (PMID 21983654)
- Indomethacin inhibits the reaction [Formaldehyde results in increased expression of SOD1 mRNA] (PMID 21983654)
- Nitric Oxide deficiency inhibits the reaction [Formaldehyde results in increased expression of SOD1 mRNA] (PMID 21983654)
- acetovanillone inhibits the reaction [Formaldehyde results in increased expression of SOD2 mRNA] (PMID 21983654)
- Ascorbic Acid inhibits the reaction [Formaldehyde results in decreased expression of SOD2 mRNA] (PMID 27020608)
- Indomethacin inhibits the reaction [Formaldehyde results in increased expression of SOD2 mRNA] (PMID 21983654)
- Nitric Oxide deficiency inhibits the reaction [Formaldehyde results in increased expression of SOD2 mRNA] (PMID 21983654)
- Formaldehyde inhibits the reaction [Lipopolysaccharides results in increased expression of TLR4 mRNA] (PMID 25845602, 27020608)
- [Capsaicin results in increased susceptibility to Formaldehyde] which results in increased expression of TNF mRNA (PMID 28005965)
- Fish Oils inhibits the reaction [Formaldehyde results in increased expression of TP53 protein] (PMID 39142364)
- 2-(1,3-dimethyl-2,6-dioxo-1,2,3,6-tetrahydro-7H-purin-7-yl)-N-(4-isopropylphenyl)acetamide inhibits the reaction [Formaldehyde results in increased activity of TRPA1 protein] (PMID 19847360)
- capsazepine inhibits the reaction [[Formaldehyde results in increased activity of TRPV1 protein] which results in increased abundance of Calcium] (PMID 19847360)
- [Formaldehyde results in increased activity of TRPV1 protein] which results in increased abundance of Calcium (PMID 19847360)
- TRPV1 protein results in increased susceptibility to Formaldehyde (PMID 20422007)

Effects on cell and tissue processes:
- [alpha-amyrin co-treated with beta-amyrin] inhibits the reaction [Formaldehyde results in increased behavioral response to formalin induced pain], in Face, Vibrissae (PMID 18164607)
- Formaldehyde results in increased behavioral response to formalin induced pain, in Foot (PMID 27899695)
- Formaldehyde results in increased behavioral response to formalin induced pain, in Face, Vibrissae (PMID 18164607)
- Morphine inhibits the reaction [Formaldehyde results in increased behavioral response to formalin induced pain], in Face, Vibrissae (PMID 18164607)
- zeta-inhibitory peptide inhibits the reaction [Formaldehyde results in increased behavioral response to formalin induced pain], in Foot (PMID 27899695)
- Fish Oils inhibits the reaction [Formaldehyde results in increased cell death], in Placenta, Trophoblasts (PMID 39142364)
- Formaldehyde results in increased cell death, in Cerebral Cortex (PMID 17551412)
- Formaldehyde results in increased cell death, in Placenta, Trophoblasts (PMID 39142364)
- Ketamine inhibits the reaction [Formaldehyde results in increased cell death], in Cerebral Cortex (PMID 17551412)
- Formaldehyde results in increased DNA modification, in Lymphocytes (PMID 27941166)
- Fish Oils inhibits the reaction [Formaldehyde results in decreased glutathione peroxidase activity], in Placenta (PMID 39142364)
- Formaldehyde results in decreased glutathione peroxidase activity, in Placenta (PMID 39142364)
- Formaldehyde affects heart development, in Heart (PMID 36758786)
- Formaldehyde results in decreased hydrogen sulfide biosynthetic process, in PC12 Cells (PMID 23359814)
- Fish Oils inhibits the reaction [[Formaldehyde results in increased lipid oxidation] which results in increased abundance of Malondialdehyde], in Placenta (PMID 39142364)
- Formaldehyde results in increased lipid oxidation, in Placenta (PMID 39142364)
- [Formaldehyde results in increased lipid oxidation] which results in increased abundance of Malondialdehyde, in Placenta (PMID 39142364)
- alpha-naphthoflavone inhibits the reaction [[NADP results in increased oxidative demethylation] which results in increased chemical synthesis of Formaldehyde], in Liver, Microsomes (PMID 8498088)
- aminobenzothiazole compound inhibits the reaction [[NADP results in increased oxidative demethylation] which results in increased chemical synthesis of Formaldehyde], in Liver, Microsomes (PMID 8498088)
- Carbon Monoxide inhibits the reaction [[NADP results in increased oxidative demethylation] which results in increased chemical synthesis of Formaldehyde], in Liver, Microsomes (PMID 8498088)
- flavone promotes the reaction [[NADP results in increased oxidative demethylation] which results in increased chemical synthesis of Formaldehyde], in Liver, Microsomes (PMID 8498088)
- Methylcholanthrene promotes the reaction [[NADP results in increased oxidative demethylation] which results in increased chemical synthesis of Formaldehyde], in Liver, Microsomes (PMID 8498088)
- Metyrapone inhibits the reaction [[NADP results in increased oxidative demethylation] which results in increased chemical synthesis of Formaldehyde], in Liver, Microsomes (PMID 8498088)
- [NADP results in increased oxidative demethylation] which results in increased chemical synthesis of Formaldehyde, in Liver, Microsomes (PMID 8498088)
- Piperonyl Butoxide inhibits the reaction [[NADP results in increased oxidative demethylation] which results in increased chemical synthesis of Formaldehyde], in Liver, Microsomes (PMID 8498088)
- Propyl Gallate inhibits the reaction [[NADP results in increased oxidative demethylation] which results in increased chemical synthesis of Formaldehyde], in Liver, Microsomes (PMID 8498088)
- CBS affects the reaction [Formaldehyde results in increased positive regulation of apoptotic process], in PC12 Cells (PMID 23359814)
- FAT1 mRNA alternative form promotes the reaction [Formaldehyde results in increased positive regulation of apoptotic process], in Lung (PMID 37263556)
- Formaldehyde results in increased positive regulation of apoptotic process, in PC12 Cells (PMID 23359814)
- Formaldehyde results in increased positive regulation of apoptotic process, in Lung (PMID 37263556)
- Formaldehyde results in increased positive regulation of autophagosome assembly, in Seminiferous Tubules, Spermatids (PMID 24142868)
- Formaldehyde results in increased positive regulation of autophagy, in Testis (PMID 24142868)
- Ascorbic Acid inhibits the reaction [Formaldehyde inhibits the reaction [Lipopolysaccharides results in increased positive regulation of cellular extravasation]], in Lung (PMID 27020608)
- Formaldehyde inhibits the reaction [Lipopolysaccharides results in increased positive regulation of cellular extravasation], in Lung (PMID 27020608)
- Formaldehyde results in increased positive regulation of cytolysis, in Lymphocytes (PMID 27941166)
- Formaldehyde inhibits the reaction [Lipopolysaccharides results in increased positive regulation of granulocyte differentiation], in Blood (PMID 27020608)
- Ascorbic Acid inhibits the reaction [Formaldehyde promotes the reaction [Lipopolysaccharides results in decreased positive regulation of leukocyte differentiation]], in Bone Marrow (PMID 27020608)
- Formaldehyde promotes the reaction [Lipopolysaccharides results in decreased positive regulation of leukocyte differentiation], in Bone Marrow (PMID 27020608)
- Formaldehyde inhibits the reaction [Lipopolysaccharides results in increased positive regulation of NIK/NF-kappaB signaling], in Lung (PMID 27020608)
- Formaldehyde results in increased positive regulation of nitric oxide biosynthetic process, in PC12 Cells (PMID 23359814)
- Formaldehyde affects regulation of heart rate, in Heart (PMID 36758786)
- Formaldehyde inhibits the reaction [Methacholine Compounds affects regulation of respiratory system process], in Bronchi (PMID 23871789)
- Formaldehyde inhibits the reaction [Methacholine Compounds affects regulation of respiratory system process], in Lung (PMID 23871789)
- Formaldehyde inhibits the reaction [Ovalbumin promotes the reaction [Methacholine Compounds affects regulation of respiratory system process]], in Bronchi (PMID 23871789)
- Formaldehyde inhibits the reaction [Ovalbumin promotes the reaction [Methacholine Compounds affects regulation of respiratory system process]], in Lung (PMID 23871789)
- Indomethacin affects the reaction [[Formaldehyde co-treated with Ovalbumin] affects the reaction [Methacholine Compounds affects regulation of respiratory system process]], in Lung (PMID 23871789)
- Formaldehyde results in increased sensory perception of pain (PMID 22236721)
- Ketoprofen inhibits the reaction [Formaldehyde results in increased sensory perception of pain] (PMID 22236721)
- sodium arsenite inhibits the reaction [Ketoprofen inhibits the reaction [Formaldehyde results in increased sensory perception of pain]] (PMID 22236721)
- Fish Oils inhibits the reaction [Formaldehyde results in decreased superoxide dismutase activity], in Placenta (PMID 39142364)
- Formaldehyde results in decreased superoxide dismutase activity, in Placenta (PMID 39142364)
- Formaldehyde inhibits the reaction [Norepinephrine results in increased vasoconstriction], in Aorta, Thoracic (PMID 30974163)
- Glyburide inhibits the reaction [Formaldehyde inhibits the reaction [Norepinephrine results in increased vasoconstriction]], in Aorta, Thoracic (PMID 30974163)
- Methylene Blue inhibits the reaction [Formaldehyde inhibits the reaction [Norepinephrine results in increased vasoconstriction]], in Aorta, Thoracic (PMID 30974163)
- Nifedipine inhibits the reaction [Formaldehyde inhibits the reaction [Norepinephrine results in increased vasoconstriction]], in Aorta, Thoracic (PMID 30974163)
- Tetraethylammonium inhibits the reaction [Formaldehyde inhibits the reaction [Norepinephrine results in increased vasoconstriction]], in Aorta, Thoracic (PMID 30974163)
